Pregnenolone biosynthesis

Organism: Homo sapiens
Source: Reactome R-HSA-196108; GO: C21-steroid hormone biosynthetic process (GO:0006700)

Part of: Metabolism of steroid hormones

The first process in the synthesis of all steroid hormones is the synthesis of pregnenolone from cholesterol. In this process, cholesterol mobilized from cytosolic lipid droplets or from lysosomes is transported to mitochondria and becomes localized to the inner mitochondrial membrane. Cholesterol transport appears to be rate-limiting for steroid hormone synthesis and its regulation, at the step of StAR-mediated traversal of the mitochondrial membrane, plays a central role in determining the amounts and identities of steroid hormones made in the body. In the inner mitochondrial membrane, cholesterol is converted to pregnenolone in a sequence of three reactions, all catalyzed by CYP11A (side chain cleavage enzyme). Finally, pregnenolone re-enters the cytosol (Payne and Hales 2004; Stocco 2001).
PMID: 11181954, 15583024

Steps in order:

Step 1. cholesterol(in) = cholesterol(out)
CHOL (cholesterol) traverses the cytosol and the mitochondrial intermembrane space complexed with STARD cholesterol-binding proteins. A plausible model, supported by studies in vitro and in cells overexpressing cloned human proteins, is that cytosolic STARD proteins bind cholesterol liberated from lysosomes or cytosolic lipid droplets and carry it to the outer mitochondrial membrane (Rodriguez-Aguado et al. 2005; Soccio et al. 2002), where STAR steroidogenic acute regulatory protein mediates its delivery to the mitochondrial inner membrane (Miller 2007, Letourneau et al. 2015).
This process is essential for steroid hormone synthesis. Mutations in the gene encoding STAR block synthesis of all steroid hormones in humans (Bose et al. 1996). The transport step is also a key site for normal regulation of steroid hormone synthesis, as STAR protein is unstable and its synthesis is up-regulated in response to signals such as the binding of ACTH to its receptors on adrenal cells (Stocco 2001).
Reaction: STARD3:STARD3NL, STARD4,6:CHOL [cytosol] -> CHOL [mitochondrial inner membrane] + STARD3:STARD3NL, STARD4,6 [cytosol]
Catalysed by: STAR [mitochondrial intermembrane space], molecular carrier activity
Where:
  STARD3:STARD3NL, STARD4,6:CHOL = complex of STARD3:STARD3NL, STARD4,6, CHOL
  STARD3:STARD3NL, STARD4,6 = any of STARD3:STARD3NL, STARD4, STARD6
  STARD3:STARD3NL = complex of STARD3NL, STARD3
  CHOL = cholesterol
PMID: 16973755, 11181954, 16709157, 8948562, 25542846, 12011452
Followed by: step 3

Step 2. TSPO:BZRAP1 transports CHOL from outer mitochondrial membrane to inner mitochondrial membrane
The 18 kDa translocator protein (TSPO), originally identified as a peripheral-type benzodiazepine receptor (BZRP), is a drug- and cholesterol-binding protein found at particularly high levels in steroid synthesising cells such as those of the adrenal glands and testes (Lin et al. 1993, De Souza et al. 1985). TSPO is localised to the outer mitochondrial membrane (Anholt et al. 1986) and could facilitate the transport of cholesterol (CHOL) to the inner mitochondrial membrane where the first step of steroidogenesis occurs (review - Papadopoulos et al. 2015). The peripheral-type benzodiazepine receptor-associated protein 1 (TSPOAP1, aka BZRAP1, PRAX1) is a cytosolic protein that specifically interacts with TSPO (Galiegue et al. 1993) but its role is undetermined.
Reaction: CHOL [mitochondrial outer membrane] -> CHOL [mitochondrial inner membrane]
Catalysed by: TSPO:BZRAP1 [mitochondrial outer membrane], cholesterol transfer activity (active unit: TSPO)
Where:
  TSPO:BZRAP1 = complex of TSPO, BZRAP1 (TSPOAP1)
PMID: 2981667, 8307574, 9915832, 3001071, 25818881
Followed by: step 3

Step 3. Oxidation of cholesterol
Cholesterol and NADPH + H+ react to form 22beta-hydroxycholesterol, NADP+, and H2O, catalyzed by CYP11A (P450scc) associated with the inner mitochondrial membrane.
Reaction: CHOL [mitochondrial inner membrane] + NADPH [mitochondrial matrix] + O2 [mitochondrial matrix] + H+ [mitochondrial matrix] -> H2O [mitochondrial matrix] + NADP+ [mitochondrial matrix] + 22b-HCHOL [mitochondrial inner membrane]
Catalysed by: CYP11A1:FDXR:FDX1,FDX1L (red.) [mitochondrial matrix], cholesterol monooxygenase (side-chain-cleaving) activity (active unit: CYP11A1) (EC 1.14.15.6)
Where:
  22b-HCHOL = (22S)-22-hydroxycholesterol
  CYP11A1:FDXR:FDX1,FDX1L (red.) = complex of CYP11A1, FDXR, Reduced Ferredoxin
  Reduced Ferredoxin = any of FDX1 (red.), FDX2 (reduced)
  FDX1 (red.) = complex of FDX1, (2Fe-2S)(1+)
  (2Fe-2S)(1+) = di-mu-sulfido-diiron(1+)
  FDX2 (reduced) = complex of (2Fe-2S)(1+), FDX2
PMID: 3024157, 9578606
Followed by: step 4

Step 4. Oxidation of 22beta-hydroxycholesterol to 20alpha,22beta-hydroxycholesterol
22beta-hydroxycholesterol, NADPH + H+, and O2 react to form 20alpha,22beta-hydroxycholesterol, NADP+ and H2O, catalyzed by CYP11A (P450scc) associated with the inner mitochondrial membrane.
Reaction: NADPH [mitochondrial matrix] + 22b-HCHOL [mitochondrial inner membrane] + O2 [mitochondrial matrix] + H+ [mitochondrial matrix] -> 20a,22b-DHCHOL [mitochondrial inner membrane] + H2O [mitochondrial matrix] + NADP+ [mitochondrial matrix]
Catalysed by: CYP11A1:FDXR:FDX1,FDX1L (red.) [mitochondrial matrix], cholesterol monooxygenase (side-chain-cleaving) activity (active unit: CYP11A1) (EC 1.14.15.6)
Where:
  20a,22b-DHCHOL = (20R,22R)-20,22-dihydroxycholesterol
PMID: 3024157, 9578606
Followed by: step 5

Step 5. CYP11A1 cleaves 20a,22b-DHCHOL
20alpha,22beta-hydroxycholesterol (20a,22b-DHCHOL), NADPH + H+, and O2 react to form pregnenolone (PREG), isocaproaldehyde (ISCAL), NADP+ and H2O. This cleavage reaction is catalysed by CYP11A (P450scc) associated with the inner mitochondrial membrane (Strushkevich et al. 2011). PREG is substantially more hydrophilic than cholesterol (CHOL) and hydroxycholesterol (HCHOL) and is released into the mitochondrial matrix.
Reaction: 20a,22b-DHCHOL [mitochondrial inner membrane] + 2 NADPH [mitochondrial matrix] + O2 [mitochondrial matrix] + 2 CYP11A1:FDXR:FDX1,FDX1L (red.) [mitochondrial matrix] + 2 H+ [mitochondrial matrix] -> PREG [mitochondrial matrix] + ISCAL [mitochondrial matrix] + 2 H2O [mitochondrial matrix] + 2 NADP+ [mitochondrial matrix] + 2 CYP11A1:FDXR:FDX1,FDX1L (ox.) [mitochondrial matrix]
Catalysed by: CYP11A1:FDXR:FDX1,FDX1L (red.) [mitochondrial matrix], cholesterol monooxygenase (side-chain-cleaving) activity (active unit: CYP11A1) (EC 1.14.15.6)
Where:
  PREG = pregnenolone
  ISCAL = 4-methylpentanal
  CYP11A1:FDXR:FDX1,FDX1L (ox.) = complex of CYP11A1, FDXR, Oxidized Ferredoxin
  Oxidized Ferredoxin = any of FDX1 (ox.), FDX2 (oxidized)
  FDX1 (ox.) = complex of (2Fe-2S)2+, FDX1
  (2Fe-2S)2+ = di-mu-sulfido-diiron(2+)
  FDX2 (oxidized) = complex of (2Fe-2S)2+, FDX2
PMID: 3024157, 9578606, 21636783
Followed by: step 6, step 8

Step 6. Translocation of isocaproaldehyde from the mitochondrial matrix to the cytosol
Isocaproaldehyde (4-methylpentanal) is translocated from the mitochondrial matrix to the cytosol. The transporter that mediates this reaction is unknown. The reaction is inferred to exist because isocaproaldehyde is generated within the mitochondrion while the enzyme that reduces it to the corresponding alcohol is located in the cytosol (Matsuura et al. 1996).
Reaction: ISCAL [mitochondrial matrix] -> ISCAL [cytosol]
PMID: 8645003
Followed by: step 7

Step 7. Reduction of isocaproaldehyde to 4-methylpentan-1-ol
Isocaproaldehyde is reduced by NADPH + H+ to yield 4-methylpentan-1-ol and NADP+. This cytosolic reaction is catalyzed by AKR1B1 (aldose reductase). The purified human enzyme has been shown to catalyze this reaction efficiently in vitro; its abundance in adrenal tissue in humans and other mammals and its concordant expression with other enzymes of steroid hormone synthesis are consistent with it performing this role in vivo as well (Matsuura et al. 1996; Lefrancois-Martinez et al. 2004). The metabolic fate of 4-methylpentan-1-ol is unknown.
Reaction: NADPH + ISCAL + H+ -> MePeOH + NADP+
Takes place in: cytosol
Catalysed by: AKR1B1, aldose reductase (NADPH) activity (EC 1.1.1.21)
Where:
  MePeOH = 4-methylpentan-1-ol
PMID: 15181092, 8645003

Step 8. Pregnenolone translocates from the mitochondrial matrix to the cytosol
Inferred from rat:
Pregenolone is translocated from the mitochondrial matrix to the cytosol. Neither transport proteins to mediate its movement across the inner mitochondrial membrane nor carrier proteins to facilitate its movement in the cytosol have been identified, and the mechanism of this translocation is unknown (Ray and Strott 1991).
Reaction: PREG [mitochondrial matrix] -> PREG [cytosol]
PMID: 6264249
Leads on, in another pathway, to: CYP17A1 17-hydroxylates PREG (in Glucocorticoid biosynthesis); Pregnenolone + NAD+ => pregn-5-ene-3,20-dione + NADH + H+ (in Mineralocorticoid biosynthesis)

Genes (12): AKR1B1, CYP11A1, FDX1, FDX2, FDXR, STAR, STARD3, STARD3NL, STARD4, STARD6, TSPO, TSPOAP1